Curated chemical-gene interactions, Comparative Toxicogenomics Database (part 7 of 7)
Organism: Mus musculus

- [titanium dioxide co-treated with the compound co-treated with Dextran Sulfate] results in decreased expression of SLCO3A1 mRNA (PMID 29950665)
- [titanium dioxide co-treated with the compound co-treated with Dextran Sulfate] results in decreased expression of SMO mRNA (PMID 29950665)
- [titanium dioxide co-treated with the compound co-treated with Dextran Sulfate] results in decreased expression of SMOX mRNA (PMID 29950665)
- [the compound co-treated with Dextran Sulfate] results in increased expression of SNAI1 protein (PMID 34273909)
- [titanium dioxide co-treated with the compound co-treated with Dextran Sulfate] results in increased expression of SOX9 mRNA (PMID 29950665)
- [titanium dioxide co-treated with the compound co-treated with Dextran Sulfate] results in decreased expression of SPARC mRNA (PMID 29950665)
- [titanium dioxide co-treated with the compound co-treated with Dextran Sulfate] results in decreased expression of SPHK1 mRNA (PMID 29950665)
- [titanium dioxide co-treated with the compound co-treated with Dextran Sulfate] results in decreased expression of SPN mRNA (PMID 29950665)
- [titanium dioxide co-treated with the compound co-treated with Dextran Sulfate] results in decreased expression of SRD5A2 mRNA (PMID 29950665)
- [titanium dioxide co-treated with the compound co-treated with Dextran Sulfate] results in increased expression of SRGAP3 mRNA (PMID 29950665)
- [titanium dioxide co-treated with the compound co-treated with Dextran Sulfate] results in increased expression of SSTR1 mRNA (PMID 29950665)
- [titanium dioxide co-treated with the compound co-treated with Dextran Sulfate] affects the expression of ST3GAL3 mRNA (PMID 29950665)
- [titanium dioxide co-treated with the compound co-treated with Dextran Sulfate] results in decreased expression of ST3GAL6 mRNA (PMID 29950665)
- [titanium dioxide co-treated with the compound co-treated with Dextran Sulfate] results in increased expression of STARD5 mRNA (PMID 29950665)
- [the compound co-treated with Dextran Sulfate] results in increased phosphorylation of STAT3 protein (PMID 25026504)
- CEP 33779 inhibits the reaction [[Dextran Sulfate co-treated with the compound] results in increased expression of and results in increased phosphorylation of STAT3 protein] (PMID 22334590)
- [Dextran Sulfate co-treated with the compound] results in increased expression of and results in increased phosphorylation of STAT3 protein (PMID 22334590)
- isoliquiritigenin inhibits the reaction [[the compound co-treated with Dextran Sulfate] results in increased phosphorylation of STAT3 protein] (PMID 25026504)
- [titanium dioxide co-treated with the compound co-treated with Dextran Sulfate] results in decreased expression of STEAP1 mRNA (PMID 29950665)
- [titanium dioxide co-treated with the compound co-treated with Dextran Sulfate] results in decreased expression of STEAP2 mRNA (PMID 29950665)
- [titanium dioxide co-treated with the compound co-treated with Dextran Sulfate] results in increased expression of STIM1 mRNA (PMID 29950665)
- [titanium dioxide co-treated with the compound co-treated with Dextran Sulfate] results in decreased expression of STX1A mRNA (PMID 29950665)
- [titanium dioxide co-treated with the compound co-treated with Dextran Sulfate] results in increased expression of SUCLG2 mRNA (PMID 29950665)
- [titanium dioxide co-treated with the compound co-treated with Dextran Sulfate] results in increased expression of SULT1A1 mRNA (PMID 29950665)
- [titanium dioxide co-treated with the compound co-treated with Dextran Sulfate] results in increased expression of SULT1B1 mRNA (PMID 29950665)
- [titanium dioxide co-treated with the compound co-treated with Dextran Sulfate] results in increased expression of SULT1C2 mRNA (PMID 29950665)
- [titanium dioxide co-treated with the compound co-treated with Dextran Sulfate] results in decreased expression of TAAR4 mRNA (PMID 29950665)
- [titanium dioxide co-treated with the compound co-treated with Dextran Sulfate] results in increased expression of TAAR5 mRNA (PMID 29950665)
- [titanium dioxide co-treated with the compound co-treated with Dextran Sulfate] results in decreased expression of TAAR7B mRNA (PMID 29950665)
- [titanium dioxide co-treated with the compound co-treated with Dextran Sulfate] results in decreased expression of TAAR7F mRNA (PMID 29950665)
- [titanium dioxide co-treated with the compound co-treated with Dextran Sulfate] results in decreased expression of TAC1 mRNA (PMID 29950665)
- [titanium dioxide co-treated with the compound co-treated with Dextran Sulfate] results in decreased expression of TACR1 mRNA (PMID 29950665)
- [titanium dioxide co-treated with the compound co-treated with Dextran Sulfate] results in increased expression of TACR2 mRNA (PMID 29950665)
- [titanium dioxide co-treated with the compound co-treated with Dextran Sulfate] results in decreased expression of TAGAP mRNA (PMID 29950665)
- [titanium dioxide co-treated with the compound co-treated with Dextran Sulfate] results in decreased expression of TAP1 mRNA (PMID 29950665)
- [titanium dioxide co-treated with the compound co-treated with Dextran Sulfate] affects the expression of TAS1R2 mRNA (PMID 29950665)
- [titanium dioxide co-treated with the compound co-treated with Dextran Sulfate] results in increased expression of TAS1R3 mRNA (PMID 29950665)
- [titanium dioxide co-treated with the compound co-treated with Dextran Sulfate] results in decreased expression of TAS2R103 mRNA (PMID 29950665)
- [titanium dioxide co-treated with the compound co-treated with Dextran Sulfate] results in increased expression of TAS2R109 mRNA (PMID 29950665)
- [titanium dioxide co-treated with the compound co-treated with Dextran Sulfate] results in decreased expression of TAS2R118 mRNA (PMID 29950665)
- [titanium dioxide co-treated with the compound co-treated with Dextran Sulfate] results in increased expression of TAS2R131 mRNA (PMID 29950665)
- [titanium dioxide co-treated with the compound co-treated with Dextran Sulfate] results in decreased expression of TAS2R137 mRNA (PMID 29950665)
- [titanium dioxide co-treated with the compound co-treated with Dextran Sulfate] results in decreased expression of TBXAS1 mRNA (PMID 29950665)
- [titanium dioxide co-treated with the compound co-treated with Dextran Sulfate] results in decreased expression of TCAP mRNA (PMID 29950665)
- celastrol inhibits the reaction [[Dextran Sulfate co-treated with the compound] results in increased expression of TCF7 mRNA] (PMID 31715269)
- [Dextran Sulfate co-treated with the compound] results in increased expression of TCF7 mRNA (PMID 31715269)
- [the compound co-treated with Dextran Sulfate] results in increased expression of TGFB1 protein (PMID 25026504)
- isoliquiritigenin inhibits the reaction [[the compound co-treated with Dextran Sulfate] results in increased expression of TGFB1 protein] (PMID 25026504)
- [titanium dioxide co-treated with the compound co-treated with Dextran Sulfate] results in decreased expression of TGFB3 mRNA (PMID 29950665)
- [titanium dioxide co-treated with the compound co-treated with Dextran Sulfate] results in decreased expression of THBD mRNA (PMID 29950665)
- [titanium dioxide co-treated with the compound co-treated with Dextran Sulfate] results in decreased expression of THBS1 mRNA (PMID 29950665)
- [titanium dioxide co-treated with the compound co-treated with Dextran Sulfate] results in decreased expression of THBS4 mRNA (PMID 29950665)
- [titanium dioxide co-treated with the compound co-treated with Dextran Sulfate] results in decreased expression of TIMP1 mRNA (PMID 29950665)
- [titanium dioxide co-treated with the compound co-treated with Dextran Sulfate] results in decreased expression of TIMP2 mRNA (PMID 29950665)
- [titanium dioxide co-treated with the compound co-treated with Dextran Sulfate] results in decreased expression of TIMP3 mRNA (PMID 29950665)
- alfacalcidol inhibits the reaction [[the compound co-treated with Dextran Sulfate] results in increased expression of TK1 mRNA] (PMID 17893519)
- [the compound co-treated with Dextran Sulfate] results in increased expression of TK1 mRNA (PMID 17893519)
- [titanium dioxide co-treated with the compound co-treated with Dextran Sulfate] results in decreased expression of TLL1 mRNA (PMID 29950665)
- [titanium dioxide co-treated with the compound co-treated with Dextran Sulfate] results in decreased expression of TLN1 mRNA (PMID 29950665)
- [titanium dioxide co-treated with the compound co-treated with Dextran Sulfate] results in decreased expression of TLR4 mRNA (PMID 29950665)
- [titanium dioxide co-treated with the compound co-treated with Dextran Sulfate] results in decreased expression of TLR7 mRNA (PMID 29950665)
- [the compound co-treated with Dextran Sulfate] results in decreased expression of TNF protein (PMID 25026504)
- [the compound co-treated with Dextran Sulfate] results in increased expression of TNF mRNA (PMID 17438113, 39547268)
- [the compound co-treated with Dextran Sulfate] results in increased expression of TNF protein (PMID 34273909, 39547268)
- isoliquiritigenin inhibits the reaction [[the compound co-treated with Dextran Sulfate] results in decreased expression of TNF protein] (PMID 25026504)
- Mesalamine inhibits the reaction [[the compound co-treated with Dextran Sulfate] results in increased expression of TNF mRNA] (PMID 39547268)
- Mesalamine inhibits the reaction [[the compound co-treated with Dextran Sulfate] results in increased expression of TNF protein] (PMID 39547268)
- neohesperidin inhibits the reaction [[the compound co-treated with Dextran Sulfate] results in increased expression of TNF mRNA] (PMID 39547268)
- neohesperidin inhibits the reaction [[the compound co-treated with Dextran Sulfate] results in increased expression of TNF protein] (PMID 39547268)
- Ursodeoxycholic Acid inhibits the reaction [[the compound co-treated with Dextran Sulfate] results in increased expression of TNF mRNA] (PMID 17438113)
- [titanium dioxide co-treated with the compound co-treated with Dextran Sulfate] results in increased expression of TNFRSF11A mRNA (PMID 29950665)
- [titanium dioxide co-treated with the compound co-treated with Dextran Sulfate] results in decreased expression of TNFRSF12A mRNA (PMID 29950665)
- [titanium dioxide co-treated with the compound co-treated with Dextran Sulfate] results in decreased expression of TNFRSF18 mRNA (PMID 29950665)
- [titanium dioxide co-treated with the compound co-treated with Dextran Sulfate] results in decreased expression of TNFRSF1A mRNA (PMID 29950665)
- [titanium dioxide co-treated with the compound co-treated with Dextran Sulfate] results in decreased expression of TNFSF12 mRNA (PMID 29950665)
- [titanium dioxide co-treated with the compound co-treated with Dextran Sulfate] results in decreased expression of TNFSF14 mRNA (PMID 29950665)
- [titanium dioxide co-treated with the compound co-treated with Dextran Sulfate] results in increased expression of TNFSF15 mRNA (PMID 29950665)
- [titanium dioxide co-treated with the compound co-treated with Dextran Sulfate] results in decreased expression of TNFSF9 mRNA (PMID 29950665)
- [titanium dioxide co-treated with the compound co-treated with Dextran Sulfate] results in decreased expression of TNNC1 mRNA (PMID 29950665)
- [titanium dioxide co-treated with the compound co-treated with Dextran Sulfate] results in decreased expression of TNNC2 mRNA (PMID 29950665)
- [titanium dioxide co-treated with the compound co-treated with Dextran Sulfate] results in increased expression of TNNI1 mRNA (PMID 29950665)
- [titanium dioxide co-treated with the compound co-treated with Dextran Sulfate] results in decreased expression of TNNI2 mRNA (PMID 29950665)
- [titanium dioxide co-treated with the compound co-treated with Dextran Sulfate] results in decreased expression of TNNT3 mRNA (PMID 29950665)
- [titanium dioxide co-treated with the compound co-treated with Dextran Sulfate] results in increased expression of TPCN1 mRNA (PMID 29950665)
- [titanium dioxide co-treated with the compound co-treated with Dextran Sulfate] results in increased expression of TPMT mRNA (PMID 29950665)
- [titanium dioxide co-treated with the compound co-treated with Dextran Sulfate] results in decreased expression of TPSB2 mRNA (PMID 29950665)
- [titanium dioxide co-treated with the compound co-treated with Dextran Sulfate] results in decreased expression of TRF mRNA (PMID 29950665)
- [titanium dioxide co-treated with the compound co-treated with Dextran Sulfate] affects the expression of TRH mRNA (PMID 29950665)
- [titanium dioxide co-treated with the compound co-treated with Dextran Sulfate] results in decreased expression of TRIM25 mRNA (PMID 29950665)
- [titanium dioxide co-treated with the compound co-treated with Dextran Sulfate] results in decreased expression of TRPC3 mRNA (PMID 29950665)
- [titanium dioxide co-treated with the compound co-treated with Dextran Sulfate] results in decreased expression of TRPC6 mRNA (PMID 29950665)
- [titanium dioxide co-treated with the compound co-treated with Dextran Sulfate] results in increased expression of TRPC7 mRNA (PMID 29950665)
- [titanium dioxide co-treated with the compound co-treated with Dextran Sulfate] affects the expression of TRPM1 mRNA (PMID 29950665)
- [titanium dioxide co-treated with the compound co-treated with Dextran Sulfate] results in increased expression of TRPM4 mRNA (PMID 29950665)
- [titanium dioxide co-treated with the compound co-treated with Dextran Sulfate] results in increased expression of TRPM6 mRNA (PMID 29950665)
- [titanium dioxide co-treated with the compound co-treated with Dextran Sulfate] results in decreased expression of TRPV1 mRNA (PMID 29950665)
- [titanium dioxide co-treated with the compound co-treated with Dextran Sulfate] results in decreased expression of TRPV2 mRNA (PMID 29950665)
- [titanium dioxide co-treated with the compound co-treated with Dextran Sulfate] results in decreased expression of TRPV4 mRNA (PMID 29950665)
- [titanium dioxide co-treated with the compound co-treated with Dextran Sulfate] results in decreased expression of TRPV6 mRNA (PMID 29950665)
- [titanium dioxide co-treated with the compound co-treated with Dextran Sulfate] results in decreased expression of TRY4 mRNA (PMID 29950665)
- [titanium dioxide co-treated with the compound co-treated with Dextran Sulfate] results in decreased expression of TRY5 mRNA (PMID 29950665)
- [titanium dioxide co-treated with the compound co-treated with Dextran Sulfate] results in decreased expression of TSC22D3 mRNA (PMID 29950665)
- [titanium dioxide co-treated with the compound co-treated with Dextran Sulfate] results in decreased expression of TTN mRNA (PMID 29950665)
- [titanium dioxide co-treated with the compound co-treated with Dextran Sulfate] results in decreased expression of TTR mRNA (PMID 29950665)
- [the compound co-treated with Dextran Sulfate] results in increased expression of TYMS mRNA (PMID 17893519)
- [titanium dioxide co-treated with the compound co-treated with Dextran Sulfate] results in decreased expression of UBA7 mRNA (PMID 29950665)
- [titanium dioxide co-treated with the compound co-treated with Dextran Sulfate] results in decreased expression of UCK2 mRNA (PMID 29950665)
- [titanium dioxide co-treated with the compound co-treated with Dextran Sulfate] results in increased expression of UGDH mRNA (PMID 29950665)
- [titanium dioxide co-treated with the compound co-treated with Dextran Sulfate] results in increased expression of UGT1A10 mRNA (PMID 29950665)
- [titanium dioxide co-treated with the compound co-treated with Dextran Sulfate] results in increased expression of UGT1A6A mRNA (PMID 29950665)
- [titanium dioxide co-treated with the compound co-treated with Dextran Sulfate] results in increased expression of UGT1A6B mRNA (PMID 29950665)
- [titanium dioxide co-treated with the compound co-treated with Dextran Sulfate] results in increased expression of UGT2A1 mRNA (PMID 29950665)
- [titanium dioxide co-treated with the compound co-treated with Dextran Sulfate] results in increased expression of UGT2B34 mRNA (PMID 29950665)
- [titanium dioxide co-treated with the compound co-treated with Dextran Sulfate] results in increased expression of UGT2B37 mRNA (PMID 29950665)
- [titanium dioxide co-treated with the compound co-treated with Dextran Sulfate] results in increased expression of UGT2B38 mRNA (PMID 29950665)
- [titanium dioxide co-treated with the compound co-treated with Dextran Sulfate] results in increased expression of UNC80 mRNA (PMID 29950665)
- [titanium dioxide co-treated with the compound co-treated with Dextran Sulfate] results in increased expression of UPB1 mRNA (PMID 29950665)
- [titanium dioxide co-treated with the compound co-treated with Dextran Sulfate] results in increased expression of UPP2 mRNA (PMID 29950665)
- [titanium dioxide co-treated with the compound co-treated with Dextran Sulfate] results in increased expression of V1RA8 mRNA (PMID 29950665)
- [titanium dioxide co-treated with the compound co-treated with Dextran Sulfate] results in decreased expression of VAV1 mRNA (PMID 29950665)
- [titanium dioxide co-treated with the compound co-treated with Dextran Sulfate] results in decreased expression of VAV3 mRNA (PMID 29950665)
- [titanium dioxide co-treated with the compound co-treated with Dextran Sulfate] results in decreased expression of VCAN mRNA (PMID 29950665)
- [titanium dioxide co-treated with the compound co-treated with Dextran Sulfate] results in increased expression of VDR mRNA (PMID 29950665)
- [the compound co-treated with Dextran Sulfate] results in increased expression of VEGFA protein (PMID 39547268)
- Mesalamine inhibits the reaction [[the compound co-treated with Dextran Sulfate] results in increased expression of VEGFA protein] (PMID 39547268)
- neohesperidin inhibits the reaction [[the compound co-treated with Dextran Sulfate] results in increased expression of VEGFA protein] (PMID 39547268)
- [titanium dioxide co-treated with the compound co-treated with Dextran Sulfate] results in decreased expression of VEGFC mRNA (PMID 29950665)
- [titanium dioxide co-treated with the compound co-treated with Dextran Sulfate] results in decreased expression of VEGFD mRNA (PMID 29950665)
- [the compound co-treated with Dextran Sulfate] results in increased expression of VIM protein (PMID 34273909)
- [titanium dioxide co-treated with the compound co-treated with Dextran Sulfate] results in decreased expression of VIM mRNA (PMID 29950665)
- [titanium dioxide co-treated with the compound co-treated with Dextran Sulfate] results in increased expression of VIPR1 mRNA (PMID 29950665)
- [titanium dioxide co-treated with the compound co-treated with Dextran Sulfate] results in decreased expression of VMN1R42 mRNA (PMID 29950665)
- [titanium dioxide co-treated with the compound co-treated with Dextran Sulfate] results in decreased expression of VMN1R43 mRNA (PMID 29950665)
- [titanium dioxide co-treated with the compound co-treated with Dextran Sulfate] results in decreased expression of VMN1R47 mRNA (PMID 29950665)
- [titanium dioxide co-treated with the compound co-treated with Dextran Sulfate] results in decreased expression of VMN1R56 mRNA (PMID 29950665)
- [titanium dioxide co-treated with the compound co-treated with Dextran Sulfate] results in decreased expression of VMN1R62 mRNA (PMID 29950665)
- [titanium dioxide co-treated with the compound co-treated with Dextran Sulfate] results in decreased expression of VMN1R63 mRNA (PMID 29950665)
- celastrol inhibits the reaction [[Dextran Sulfate co-treated with the compound] results in increased expression of WIF1 mRNA] (PMID 31715269)
- [Dextran Sulfate co-treated with the compound] results in increased expression of WIF1 mRNA (PMID 31715269)
- [titanium dioxide co-treated with the compound co-treated with Dextran Sulfate] results in increased expression of WNK4 mRNA (PMID 29950665)
- celastrol inhibits the reaction [[Dextran Sulfate co-treated with the compound] results in increased expression of WNT10A mRNA] (PMID 31715269)
- [Dextran Sulfate co-treated with the compound] results in increased expression of WNT10A mRNA (PMID 31715269)
- [titanium dioxide co-treated with the compound co-treated with Dextran Sulfate] results in decreased expression of WNT2 mRNA (PMID 29950665)
- [titanium dioxide co-treated with the compound co-treated with Dextran Sulfate] results in increased expression of WNT2B mRNA (PMID 29950665)
- celastrol inhibits the reaction [[Dextran Sulfate co-treated with the compound] results in increased expression of WNT3 mRNA] (PMID 31715269)
- [Dextran Sulfate co-treated with the compound] results in increased expression of WNT3 mRNA (PMID 31715269)
- celastrol inhibits the reaction [[Dextran Sulfate co-treated with the compound] results in increased expression of WNT6 mRNA] (PMID 31715269)
- [Dextran Sulfate co-treated with the compound] results in increased expression of WNT6 mRNA (PMID 31715269)
- celastrol inhibits the reaction [[Dextran Sulfate co-treated with the compound] results in increased expression of WNT7B mRNA] (PMID 31715269)
- [Dextran Sulfate co-treated with the compound] results in increased expression of WNT7B mRNA (PMID 31715269)
- [titanium dioxide co-treated with the compound co-treated with Dextran Sulfate] results in increased expression of XCL1 mRNA (PMID 29950665)
- [titanium dioxide co-treated with the compound co-treated with Dextran Sulfate] results in increased expression of XCR1 mRNA (PMID 29950665)
- Aspirin inhibits the reaction [[the compound co-treated with Dextran Sulfate] results in increased expression of XIAP protein] (PMID 25449198)
- [the compound co-treated with Dextran Sulfate] results in increased expression of XIAP protein (PMID 25449198)
- Camptothecin inhibits the reaction [[the compound co-treated with Dextran Sulfate] results in increased expression of XIAP protein] (PMID 25449198)
- Plant Extracts inhibits the reaction [[the compound co-treated with Dextran Sulfate] results in increased expression of XIAP protein] (PMID 25449198)
- [titanium dioxide co-treated with the compound co-treated with Dextran Sulfate] results in increased expression of XPNPEP2 mRNA (PMID 29950665)
- [titanium dioxide co-treated with the compound co-treated with Dextran Sulfate] results in increased expression of ZFYVE9 mRNA (PMID 29950665)

Effects on cell and tissue processes:
- APC promotes the reaction [the compound results in increased apoptotic process], in Intestine, Small (PMID 16950562)
- the compound results in increased apoptotic process, in Intestine, Small (PMID 16950562)
- the compound results in increased cell population proliferation, in Intestines, Adult Stem Cells, Organoids (PMID 38563870)
- CEP 33779 inhibits the reaction [[Dextran Sulfate co-treated with the compound] results in increased cell population proliferation], in Colon (PMID 22334590)
- [Dextran Sulfate co-treated with the compound] results in increased cell population proliferation, in Colon (PMID 22334590)
- the compound results in decreased cell-substrate adhesion, in Intestines, Adult Stem Cells, Organoids (PMID 38563870)
- the compound inhibits the reaction [Sodium Glutamate results in increased cholesterol biosynthetic process], in Serum (PMID 22223845)
- the compound results in increased DNA modification, in Intestines, Adult Stem Cells, Organoids (PMID 38563870)
- the compound affects enterocyte differentiation, in Intestines, Adult Stem Cells, Organoids (PMID 38563870)
- the compound affects epithelial cell development, in Colon (PMID 22223845)
- [Sodium Glutamate co-treated with the compound] affects epithelial cell development, in Colon (PMID 22223845)
- [the compound co-treated with Dextran Sulfate] results in increased inflammatory response, in Colon (PMID 32942172)
- Dronabinol inhibits the reaction [[the compound co-treated with Dextran Sulfate] results in increased inflammatory response], in Colon (PMID 32942172)
- [the compound co-treated with Dextran Sulfate] affects iron ion homeostasis, in Colon (PMID 39551424)
- [[the compound co-treated with Dextran Sulfate] affects iron ion homeostasis] which results in increased abundance of Iron, in Colon (PMID 39551424)
- sinpeinine A promotes the reaction [[[the compound co-treated with Dextran Sulfate] affects iron ion homeostasis] which results in increased abundance of Iron], in Colon (PMID 39551424)
- [the compound co-treated with Dextran Sulfate] results in increased leukocyte migration involved in inflammatory response, in Colon (PMID 34273909, 39551424)
- sinpeinine A inhibits the reaction [[the compound co-treated with Dextran Sulfate] results in increased leukocyte migration involved in inflammatory response], in Colon (PMID 39551424)
- [the compound co-treated with Dextran Sulfate] affects macrophage activation, in Macrophages (PMID 25026504)
- isoliquiritigenin inhibits the reaction [[the compound co-treated with Dextran Sulfate] affects macrophage activation], in Macrophages (PMID 25026504)
- [[the compound co-treated with Dextran Sulfate] affects metabolic process] which results in decreased abundance of Gentian Violet, in Serum (PMID 32537472)
- [[the compound co-treated with Dextran Sulfate] affects metabolic process] which results in decreased abundance of Indican, in Serum (PMID 32537472)
- [[the compound co-treated with Dextran Sulfate] affects metabolic process] which results in decreased abundance of indoxyl, in Serum (PMID 32537472)
- [[the compound co-treated with Dextran Sulfate] affects metabolic process] which results in decreased abundance of N-acetylserotonin, in Serum (PMID 32537472)
- [[the compound co-treated with Dextran Sulfate] affects metabolic process] which results in increased abundance of 2-hydroxybutyric acid, in Serum (PMID 32537472)
- [[the compound co-treated with Dextran Sulfate] affects metabolic process] which results in increased abundance of alpha-ketobutyric acid, in Serum (PMID 32537472)
- Quercetin inhibits the reaction [[[the compound co-treated with Dextran Sulfate] affects metabolic process] which results in decreased abundance of Gentian Violet], in Serum (PMID 32537472)
- Quercetin inhibits the reaction [[[the compound co-treated with Dextran Sulfate] affects metabolic process] which results in decreased abundance of Indican], in Serum (PMID 32537472)
- Quercetin inhibits the reaction [[[the compound co-treated with Dextran Sulfate] affects metabolic process] which results in decreased abundance of indoxyl], in Serum (PMID 32537472)
- Quercetin inhibits the reaction [[[the compound co-treated with Dextran Sulfate] affects metabolic process] which results in decreased abundance of N-acetylserotonin], in Serum (PMID 32537472)
- Quercetin inhibits the reaction [[[the compound co-treated with Dextran Sulfate] affects metabolic process] which results in increased abundance of 2-hydroxybutyric acid], in Serum (PMID 32537472)
- Quercetin inhibits the reaction [[[the compound co-treated with Dextran Sulfate] affects metabolic process] which results in increased abundance of alpha-ketobutyric acid], in Serum (PMID 32537472)
- [the compound co-treated with Dextran Sulfate] results in increased positive regulation of angiogenesis, in Colon (PMID 39547268)
- Mesalamine inhibits the reaction [[the compound co-treated with Dextran Sulfate] results in increased positive regulation of angiogenesis], in Colon (PMID 39547268)
- neohesperidin inhibits the reaction [[the compound co-treated with Dextran Sulfate] results in increased positive regulation of angiogenesis], in Colon (PMID 39547268)
- [the compound co-treated with Dextran Sulfate] results in increased positive regulation of cell population proliferation, in Colon (PMID 39547268)
- Mesalamine inhibits the reaction [[the compound co-treated with Dextran Sulfate] results in increased positive regulation of cell population proliferation], in Colon (PMID 39547268)
- neohesperidin inhibits the reaction [[the compound co-treated with Dextran Sulfate] results in increased positive regulation of cell population proliferation], in Colon (PMID 39547268)
- [the compound co-treated with Dextran Sulfate] results in increased positive regulation of cellular response to oxidative stress, in Colon (PMID 32537472)
- Quercetin inhibits the reaction [[the compound co-treated with Dextran Sulfate] results in increased positive regulation of cellular response to oxidative stress], in Colon (PMID 32537472)
- [the compound co-treated with Dextran Sulfate] results in increased positive regulation of inflammatory response, in Colon (PMID 32537472)
- Quercetin inhibits the reaction [[the compound co-treated with Dextran Sulfate] results in increased positive regulation of inflammatory response], in Colon (PMID 32537472)
- [the compound co-treated with Dextran Sulfate] results in increased positive regulation of macrophage migration, in Colon (PMID 39547268)
- Mesalamine inhibits the reaction [[the compound co-treated with Dextran Sulfate] results in increased positive regulation of macrophage migration], in Colon (PMID 39547268)
- neohesperidin inhibits the reaction [[the compound co-treated with Dextran Sulfate] results in increased positive regulation of macrophage migration], in Colon (PMID 39547268)
- the compound inhibits the reaction [Sodium Glutamate results in increased triglyceride biosynthetic process], in Serum (PMID 22223845)

Compound: Azoxymethane (MeSH D001397)
